4-aminobenzamide
Mus musculus, Comparative Toxicogenomics Database, MeSH C041338

Interactions in context:
- 4-aminobenzamide inhibits the reaction [Acetaminophen results in decreased expression of BCL2L1 protein] (PMID 11461765)
- 4-aminobenzamide promotes the reaction [Acetaminophen results in decreased expression of TRP53 protein] (PMID 11461765)
